# St8sia5, ST8 alpha-N-acetyl-neuraminide alpha-2,8-sialyltransferase 5 (Rattus norvegicus)

Lipid-related gene in the LIPID MAPS Proteome Database (LMP013518). Gene ID 364901. UniProt Q6ZXC8.

Synonyms: SIAT8E;
Alternate names: alpha-2,8-sialyltransferase 8E;
Map Location: 18q12.3
Summary: mouse homolog plays a role in ganglioside biosynthesis [RGD, Feb 2006]
KEGG pathways: Glycosphingolipid biosynthesis - ganglio series; Glycosphingolipid biosynthesis, ganglio series, LacCer => GT3; Metabolic pathways
GO function: sialyltransferase activity (IEA)
GO process: protein glycosylation (IEA)
GO component: integral component of Golgi membrane (IEA)
Domains: Glycosyl transferase, family 29; Sialyltransferase